Gene cluster studied by experiment.
Organism: Polaribacter sp. Q13
Genome: NZ_CP074436.1, 2331852-2376746
Loci: JOP69_RS09760-JOP69_RS09905 (JOP69_09760-JOP69_09905)
Evidence: RNA-seq, mass spectrometry, SDS-PAGE, isothermal titration calorimetry, high performance anion exchange chromatography, enzyme kinetic analysis, thin layer chromatography
PMID: 38169280

Genes in order:

JOP69_RS09760, 1-1038 (-): CAZyme, GH43_1
JOP69_RS09765, 1050-2468 (-): transporter, TC 2.A.2.3.4
JOP69_RS09770, 2481-3629 (-): CAZyme, GH10
JOP69_RS09775, 3860-4912 (-): aldose epimerase family protein
JOP69_RS09780, 4919-5686 (-): ThuA domain-containing protein
JOP69_RS09785, 5863-7005 (-): Gfo/Idh/MocA family protein
JOP69_RS09790, 7793-8392 (-): transporter, TC 9.B.107.1.4
JOP69_RS09795, 8602-9294 (-): hypothetical protein
JOP69_RS09800, 9372-9788 (+): transcription factor, DUF24,DBD-SUPERFAMILY + 0044258
JOP69_RS09805, 9995-11197 (-): CAZyme, GH10
JOP69_RS09810, 11220-12164 (-): SMP-30/gluconolactonase/LRE family protein
JOP69_RS09815, 12176-13345 (-): hypothetical protein
JOP69_RS09820, 13436-13840 (-): hypothetical protein
JOP69_RS09825, 14003-15400 (-): alkaline phosphatase
JOP69_RS09830, 15618-16355 (-): ThuA domain-containing protein
JOP69_RS09835, 16381-17661 (-): sugar phosphate isomerase/epimerase family protein
JOP69_RS09840, 17668-18684 (-): CAZyme, GH26
JOP69_RS09845, 18774-20441 (-): CAZyme, GH43_12 + CBM91
JOP69_RS09850, 20453-21538 (-): CAZyme, GH10
JOP69_RS09855, 21651-23006 (-): CAZyme, GH10
JOP69_RS09860, 23040-24287 (-): CAZyme, CBM4 + CBM4
JOP69_RS09865, 24477-25967 (-): transporter, TC 8.A.46.1.3
JOP69_RS09870, 25981-28968 (-): transporter, TC 1.B.14.6.1
JOP69_RS09875, 29021-31678 (-): CAZyme, GH3
JOP69_RS09880, 31941-36095 (-): transcription factor, HTH_AraC,HTH_AraC,DBD-SUPERFAMILY + 0036286,DBD-SUPERFAMILY + 0035607
JOP69_RS09885, 36107-38953 (-): DUF5060 domain-containing protein
JOP69_RS09890 (fsa), 39171-39824 (-): fructose-6-phosphate aldolase
JOP69_RS09895, 39837-41876 (-): transketolase family protein
JOP69_RS09900 (xylA), 41944-43260 (-): xylose isomerase
JOP69_RS09905, 43411-44895 (-): xylulokinase

Name of this entry: xylan degradation locus of Polaribacter sp. Q13 (PUL0722).